CBX3 (chromobox 3)
Homo sapiens, PhosphoSitePlus regulatory sites

Protein type: DNA-binding
UniProt: Q13185

Modified sites with a known effect (2):
- K5 acetylation: ___MASNkTTLQKMG | function: protein degradation; molecular association, regulation; ubiquitination | process: DNA repair, inhibited | protein binding: MDC1 (disrupted) | note: acetylation is critical to CBX3 ubiquitination | PMID 36894562
- S93 phosphorylation: KDGTKRKsLSDSESD | function: molecular association, regulation; intracellular localization | process: chromatin organization, altered; transcription, induced; signaling pathway regulation | protein binding: Ku70 (effect not reported) | note: MAPK pathway | PMID 16531993; 17242207; 25216677
